MNXR168982: tRNA-uridine 2-sulfurtransferase

Reaction: L-cysteinyl-[protein] + 2-thiouridine(34) in tRNA + diphosphate + A + AMP = S-sulfanyl-L-cysteinyl-[protein] + uridine(34) in tRNA + AH2 + ATP
Not balanced or not checked.
Compounds:
- L-cysteinyl-[protein] (MNXM1089926; rheaG:10131)
- 2-thiouridine(34) in tRNA (MNXM1090358; rheaG:11728)
- diphosphate (MNXM11; chebi:33019), HO7P2, charge -3, SMILES [H]OP(=O)([O-])OP(=O)([O-])[O-]
- A (MNXM35; chebi:13193), H4*, charge 0, SMILES [H][*]([H])([H])[H]
- AMP (MNXM728294; chebi:456215), C10H12N5O7P, charge -2, SMILES NC1=NC=NC2=C1N=CN2[C@@H]1O[C@H](COP(=O)([O-])[O-])[C@@H](O)[C@H]1O
- S-sulfanyl-L-cysteinyl-[protein] (MNXM1090356; rheaG:11726)
- uridine(34) in tRNA (MNXM1090357; rheaG:11727)
- AH2 (MNXM1105763; chebi:17499), H4*, charge 0, SMILES [H][*]([H])([H])[H]
- ATP (MNXM3; chebi:30616), C10H12N5O13P3, charge -4, SMILES NC1=NC=NC2=C1N=CN2[C@@H]1O[C@H](COP(=O)([O-])OP(=O)([O-])OP(=O)([O-])[O-])[C@@H](O)[C@H]1O
EC numbers: 2.8.1.13 (tRNA-uridine 2-sulfurtransferase)

The same reaction in each source database:
- Rhea 47032: S-sulfanyl-L-cysteinyl-[protein] + uridine(34) in tRNA + AH2 + ATP = 2-thiouridine(34) in tRNA + L-cysteinyl-[protein] + A + AMP + diphosphate + H(+)
